UTP23: innate immunity interactions
Curated in InnateDB. Organism: Homo sapiens.

- TRIM23 interacts with UTP23 (physical association). two hybrid, PMID 25416956